MNXR164428: reaction in the MetaNetX namespace

Reaction: 2-trans-(+)-abscisic aldehyde (MNXM163156) + an oxidized flavin (MNXM729100) + 2 H2O (WATER) = a reduced flavin (MNXM728238) + O2 (MNXM735438) + trans-abscisic alcohol (MNXM87593)
Not balanced or not checked.

The same reaction in each source database:
- MetaCyc RXN-19716: trans-abscisic alcohol + a reduced [NADPH-hemoprotein reductase] + dioxygen => (+)-trans-abscisic aldehyde + an oxidized [NADPH-hemoprotein reductase] + 2 H2O
